iCHOv1: VITAMIN A METABOLISM
Organism: Cricetulus griseus
74 reactions and 19 genes.

1. Beta-Carotene dioxygenase, EC 1.14.99.36, 1.13.11.63
   Beta-Carotene + O2 → 2 All-trans-Retinal  (cytosol)
   Genes: Bco1
   Rhea 32890, 32888; KEGG R00032; MetaNetX MNXR96222

2. Retinal dehydrogenase, EC 1.2.1.36
   H2O + NAD+ + All-trans-Retinal ⇌ 2 H+ + NADH + Retinoate  (cytosol)
   Genes: LOC100761706
   Rhea 42083, 42082; KEGG R02123; MetaNetX MNXR103412

3. 4-oxo-retinoic acid formation (oxidation)
   O2 + Retinoate → H2O + 4-oxo-retonoic acid  (cytosol)
   MetaNetX MNXR102213

4. 13-cis-4-oxo-retinoic acid isomerase
   4-oxo-retonoic acid ⇌ 13-cis-oxo-retinoic acid  (cytosol)
   MetaNetX MNXR103425

5. Retinal dehydrogenase (NADPH)
   H2O + NADP+ + All-trans-Retinal ⇌ 2 H+ + NADPH + Retinoate  (cytosol)
   Genes: LOC100761706
   MetaNetX MNXR103413

6. Retinoic acid hydroxylation (P450), EC 1.14.14.1
   H+ + NADPH + O2 + Retinoate → H2O + 4 hydroxy retinoic acid + NADP+  (cytosol)
   MetaNetX MNXR103421

7. 13-cis-retinoic acid isomerase
   Retinoate ⇌ 13-cis-retinoate  (cytosol)
   MetaNetX MNXR103424

8. 13-cis-4-oxo-retinoic acid formation (oxidation)
   13-cis-retinoate + O2 → 13-cis-oxo-retinoic acid + H2O  (cytosol)
   MetaNetX MNXR102212

9. Retinal dehydrogenase
   H2O + NAD+ + Cis-13-retinal ⇌ 13-cis-retinoate + 2 H+ + NADH  (cytosol)
   MetaNetX MNXR103414

10. Retinal dehydrogenase (NADPH)
   H2O + NADP+ + Cis-13-retinal ⇌ 13-cis-retinoate + 2 H+ + NADPH  (cytosol)
   MetaNetX MNXR103415

11. RE1942
   13-cis-retinoate + 2 H+ + 2 NADPH + 2 O2 → 4-oxo-13-cis-retinoate + 3 H2O + 2 NADP+  (cytosol)
   MetaNetX MNXR103584

12. RE2248
   13-cis-retinoate + H+ + NADPH + O2 → 5,6-epoxy-13-cis-retinoate + H2O + NADP+  (cytosol)
   MetaNetX MNXR103639

13. RE2249
   13-cis-retinoate + H+ + NADPH + O2 → 5,8-epoxy-13-cis-retinoate + H2O + NADP+  (cytosol)
   MetaNetX MNXR103639

14. RE1943
   H+ + NADPH + O2 + Retinoate → 18-hydroxy-all-trans-retinoate + H2O + NADP+  (cytosol)
   MetaNetX MNXR103585

15. RE2658
   Retinoate ⇌ 9-cis-retinoate  (cytosol)
   MetaNetX MNXR103714

16. RE1907
   9-cis-retinoate ⇌ 9,13-cis-retinoate  (cytosol)
   MetaNetX MNXR103571

17. RE1941
   9-cis-retinoate + 2 H+ + 2 NADPH + 2 O2 → 4-oxo-9-cis-retinoate + 3 H2O + 2 NADP+  (cytosol)
   MetaNetX MNXR103583

18. RE2252
   4-oxo-9-cis-retinoate + H+ + NADPH ⇌ 9-cis-4-oxo-13,14-dihydro-retinoate + NADP+  (cytosol)
   MetaNetX MNXR103642

19. Retinoyl CoA formation
   ATP + CoA + Retinoate → AMP + Diphosphate + Retncoa c  (cytosol)
   MetaNetX MNXR104008

20. Retinal isomerase (11-cis), EC 5.2.1.3
   All-trans-Retinal ⇌ 11-cis-Retinal  (cytosol)
   Rhea 24124, 24127; KEGG R02126; MetaNetX MNXR103422

21. Retinol dehydrogenase (11-cis,NADH), EC 1.1.1.315
   NAD+ + 11-cis-Retinol ⇌ H+ + NADH + 11-cis-Retinal  (cytosol)
   Genes: Rdh5
   MetaNetX MNXR96889

22. Retinol dehydrogenase (11-cis,NADPH), EC 1.1.1.-
   NADP+ + 11-cis-Retinol ⇌ H+ + NADPH + 11-cis-Retinal  (cytosol)
   Genes: Rdh12 or Rdh11 or Rdh13 or Rdh14 or LOC100760372
   MetaNetX MNXR96890

23. RE1905
   H+ + NADPH + O2 + 11-cis-Retinal → 4-OH-9-cis-retinal + H2O + NADP+  (cytosol)
   MetaNetX MNXR103567

24. Retinal isomerase (9-cis)
   All-trans-Retinal ⇌ Cis-9-retinal  (cytosol)
   MetaNetX MNXR103423

25. Retinol dehydrogenase (9-cis,NADH), EC 1.1.1.315
   NAD+ + 9-cis-retinol ⇌ H+ + NADH + Cis-9-retinal  (cytosol)
   Genes: Rdh5
   MetaNetX MNXR103441

26. Retinol dehydrogenase (9-cis,NADPH), EC 1.1.1.-
   NADP+ + 9-cis-retinol ⇌ H+ + NADPH + Cis-9-retinal  (cytosol)
   Genes: Rdh12 or Rdh11 or Rdh13 or Rdh14 or LOC100760372
   MetaNetX MNXR103442

27. RE1906
   H+ + NADPH + O2 + Cis-9-retinal → 4-OH-retinal + H2O + NADP+  (cytosol)
   MetaNetX MNXR103569

28. Retinol dehydrogenase (all-trans), EC 1.1.1.105, 1.1.1.1
   NAD+ + All-trans-Retinol ⇌ H+ + NADH + All-trans-Retinal  (cytosol)
   Genes: LOC100761577 or LOC100761577 or LOC100762147 or LOC100751871
   Rhea 48488, 48491; KEGG R02124; MetaNetX MNXR103439

29. Retinol dehydrogenase (all-trans,NADPH), EC 1.1.1.300, 1.1.1.-
   NADP+ + All-trans-Retinol ⇌ H+ + NADPH + All-trans-Retinal  (cytosol)
   Genes: Rdh12 or Rdh14 or Rdh11 or Rdh8 or Rdh10 or LOC100760372 or Rdh13
   Rhea 25034, 25033; KEGG R08379; MetaNetX MNXR103440

30. Lecithin retinol acyltransferase
   Phosphatidylcholine + All-trans-Retinol → Lysophosphatidylcholine + Fatty acid retinol  (cytosol)
   Genes: Lrat
   MetaNetX MNXR101240

31. RE1906
   H+ + NADPH + O2 + All-trans-Retinal → 4-OH-retinal + H2O + NADP+  (endoplasmic reticulum)
   MetaNetX MNXR103570

32. RE1938
   H+ + NADPH + O2 + All-trans-Retinol → 4-hydroxyvitamin A1 + H2O + NADP+  (cytosol)
   MetaNetX MNXR103582

33. RE1938
   H+ + NADPH + O2 + All-trans-Retinol → 4-hydroxyvitamin A1 + H2O + NADP+  (endoplasmic reticulum)
   MetaNetX MNXR103582

34. RE2202
   N-retinylidene-N-retinylethanolamine ⇌ Iso-A2E(9'-cis)  (cytosol)
   MetaNetX MNXR103633

35. RE2203
   N-retinylidene-N-retinylethanolamine ⇌ Iso-A2E(11'-cis)  (cytosol)
   MetaNetX MNXR103634

36. RE2138
   N-retinylidene-N-retinylethanolamine ⇌ Iso-A2E(13-cis)  (cytosol)
   MetaNetX MNXR103621

37. RE2139
   N-retinylidene-N-retinylethanolamine ⇌ Iso-A2E(11-cis)  (cytosol)
   MetaNetX MNXR103622

38. RE2140
   N-retinylidene-N-retinylethanolamine ⇌ Iso-A2E(9-cis)  (cytosol)
   MetaNetX MNXR103623

39. RE2141
   N-retinylidene-N-retinylethanolamine ⇌ Iso-A2E(9,13-di-cis)  (cytosol)
   MetaNetX MNXR103624

40. RE2146
   Rac-5,6-epoxy-retinoate + UDP-D-glucuronate → Rac-5,6-epoxy-retinoyl-beta-D-glucuronide + UDP  (endoplasmic reticulum)
   Genes: LOC100763538
   MetaNetX MNXR103625

41. RE2149
   4-hydroxy-all-trans-retinyl acetate + UDP-D-glucuronate → Rac-4-hydroxy-4-O-(beta-D-glucuronide)-all-trans-retinyl acetate + H+ + UDP  (endoplasmic reticulum)
   Genes: LOC100763538
   MetaNetX MNXR103626

42. RE2152
   Vitamin A2; all-trans-3-dehydroretinol + H2O + 2 NAD+ ⇌ All-trans-3,4-didehydroretinoate + 3 H+ + 2 NADH  (cytosol)
   MetaNetX MNXR103629

43. RE2250
   13,14-epoxy-retinol ⇌ 14-hydroxy-4,14-retro-retinol  (cytosol)
   MetaNetX MNXR103640

44. RE2251
   All-trans-Retinol ⇌ Anhydroretinol + H2O  (cytosol)
   MetaNetX MNXR103641

45. RE2452
   13,14-epoxy-retinol + H2O ⇌ 13,14-dihydroxy-retinol  (cytosol)
   MetaNetX MNXR103679

46. RE2651
   All-trans-Retinal ⇌ Cis-9-retinal  (endoplasmic reticulum)
   MetaNetX MNXR103423

47. RE1905
   H+ + NADPH + O2 + Cis-9-retinal → 4-OH-9-cis-retinal + H2O + NADP+  (endoplasmic reticulum)
   Genes: LOC100755851
   MetaNetX MNXR103568

48. Retinal Dehydrogenase
   H2O + NAD+ + Cis-9-retinal ⇌ 9-cis-retinoate + 2 H+ + NADH  (endoplasmic reticulum)
   MetaNetX MNXR103565

49. RE1941
   9-cis-retinoate + 2 H+ + 2 NADPH + 2 O2 → 4-oxo-9-cis-retinoate + 3 H2O + 2 NADP+  (endoplasmic reticulum)
   MetaNetX MNXR103583

50. RE2151
   4-oxo-9-cis-retinoate + UDP-D-glucuronate → 4-oxo-9-cis-retinoyl-beta-glucuronide + UDP  (endoplasmic reticulum)
   MetaNetX MNXR103628

51. RE2150
   9-cis-retinoate + UDP-D-glucuronate → 9-cis-retinoyl-beta-D-glucuronide + UDP  (endoplasmic reticulum)
   MetaNetX MNXR103627

52. RE2658
   Retinoate ⇌ 9-cis-retinoate  (endoplasmic reticulum)
   MetaNetX MNXR103714

53. RE2655
   All-trans-Retinal ⇌ Cis-13-retinal  (endoplasmic reticulum)
   MetaNetX MNXR103713

54. Retinal Dehydrogenase
   H2O + NAD+ + Cis-13-retinal ⇌ 13-cis-retinoate + 2 H+ + NADH  (endoplasmic reticulum)
   MetaNetX MNXR103414

55. RE1942
   13-cis-retinoate + 2 H+ + 2 NADPH + 2 O2 → 4-oxo-13-cis-retinoate + 3 H2O + 2 NADP+  (endoplasmic reticulum)
   MetaNetX MNXR103584

56. RE2659
   Retinoate ⇌ 13-cis-retinoate  (endoplasmic reticulum)
   MetaNetX MNXR103424

57. UDP-glucuronosyltransferase 1-10 precursor, microsomal (13-cis)
   13-cis-retinoate + UDP-D-glucuronate → 13-cis-retinoyl glucuronide + UDP  (endoplasmic reticulum)
   MetaNetX MNXR105101

58. RE1904
   H+ + NADPH + O2 + Cis-13-retinal → 4-OH-13-cis-retinal + H2O + NADP+  (endoplasmic reticulum)
   Genes: LOC100755549
   MetaNetX MNXR103566

59. Retinal Dehydrogenase
   H2O + NAD+ + Cis-13-retinal ⇌ 2 H+ + NADH + Retinoate  (endoplasmic reticulum)
   MetaNetX MNXR103783

60. RE1943
   H+ + NADPH + O2 + Retinoate → 18-hydroxy-all-trans-retinoate + H2O + NADP+  (endoplasmic reticulum)
   Genes: LOC100756748
   MetaNetX MNXR103585

61. UDP-glucuronosyltransferase 1-10 precursor, microsomal, EC 2.4.1.17
   Retinoate + UDP-D-glucuronate → Retinoyl glucuronide + UDP  (endoplasmic reticulum)
   Genes: LOC100763538
   MetaNetX MNXR105100

62. Retinol acyltransferase
   Rtotal2coa c + All-trans-Retinol → CoA + Fatty acid retinol  (cytosol)
   Genes: Awat2
   MetaNetX MNXR103995

63. Retinyl ester hydrolase (9-cis), extracellular
   Fatty acid 9-cis-retinol + H2O → R total 2 position + H+ + 9-cis-retinol  (extracellular space)
   MetaNetX MNXR138787

64. Retinyl ester hydrolase (11-cis), extracellular
   Fatty acid 11-cis-retinol + H2O → R total 2 position + H+ + 11-cis-Retinol  (extracellular space)
   MetaNetX MNXR138788

65. Retinyl ester hydrolase, extracellular
   H2O + Fatty acid retinol → R total 2 position + H+ + All-trans-Retinol  (extracellular space)
   MetaNetX MNXR138786

66. Retinol isomerase (11-cis), EC 5.2.1.7
   All-trans-Retinol ⇌ 11-cis-Retinol  (cytosol)
   MetaNetX MNXR104002

67. Lecithin retinol acyltransferase (11-cis)
   Phosphatidylcholine + 11-cis-Retinol → Fatty acid 11-cis-retinol + Lysophosphatidylcholine  (cytosol)
   MetaNetX MNXR101237

68. Retinyl ester hydrolase (11-cis)
   Fatty acid 11-cis-retinol + H2O → R total 2 position + H+ + 11-cis-Retinol  (cytosol)
   MetaNetX MNXR138788

69. Retinol isomerase (9-cis)
   All-trans-Retinol ⇌ 9-cis-retinol  (cytosol)
   MetaNetX MNXR104003

70. Lecithin retinol acyltransferase (9-cis)
   Phosphatidylcholine + 9-cis-retinol → Fatty acid 9-cis-retinol + Lysophosphatidylcholine  (cytosol)
   MetaNetX MNXR101239

71. Retinyl ester hydrolase (9-cis)
   Fatty acid 9-cis-retinol + H2O → R total 2 position + H+ + 9-cis-retinol  (cytosol)
   MetaNetX MNXR138787

72. Retinol isomerase (13-cis)
   All-trans-Retinol ⇌ Cis-13-retinol  (cytosol)
   MetaNetX MNXR104004

73. Retinol dehydrogenase (13-cis,NADH)
   NAD+ + Cis-13-retinol ⇌ H+ + NADH + Cis-13-retinal  (cytosol)
   Genes: Rdh5
   MetaNetX MNXR103443

74. RE1904
   H+ + NADPH + O2 + Cis-13-retinal → 4-OH-13-cis-retinal + H2O + NADP+  (cytosol)
   MetaNetX MNXR103566